Whrn (MGI:MGI:2682003)
GO-CAM causal activity model. Organism: Mus musculus.

Annotated activities:
- Whrn has identical protein binding; input Whrn [physical interaction: PMID 25406310]
- Whrn acts causally upstream of or within positive regulation of gene expression [direct assay: PMID 21212183]
- Whrn acts causally upstream of or within establishment of protein localization (occurs in cochlear outer hair cell; occurs in cochlea; primary input Pdzd7) [mutant phenotype: PMID 24334608]
- Whrn acts causally upstream of or within establishment of protein localization (occurs in cochlear inner hair cell; occurs in cochlea; primary input Pdzd7) [mutant phenotype: PMID 24334608]
- Whrn acts causally upstream of or within auditory receptor cell stereocilium organization [mutant phenotype: PMID 27117407]
- Whrn acts causally upstream of or within sensory perception of sound [mutant phenotype: PMID 12833159]
- Whrn has protein binding; input Pdzd7 [physical interaction: PMID 25406310]
- Whrn has protein binding; input Adgrv1 [physical interaction: PMID 25406310]
- Whrn has protein binding; input Ush2a [physical interaction: PMID 25406310]
- Whrn has protein binding; input Ush1g; occurs in retina [physical interaction: PMID 17906286]
Other statements:
- Whrn (located in actin filament) [direct assay: PMID 12833159]
- Whrn (located in ciliary basal body (part of retina)) [direct assay: PMID 17906286]
- Whrn (located in cilium (part of auditory hair cell; part of inner ear vestibular component)) [direct assay: PMID 12833159]
- Whrn (located in periciliary membrane compartment (part of camera-type eye photoreceptor cell)) [direct assay: PMID 24334608]
- Whrn (located in periciliary membrane compartment) [direct assay: PMID 21212183]
- Whrn (located in photoreceptor connecting cilium (part of retina)) [direct assay: PMID 17906286]
- Whrn (located in photoreceptor connecting cilium) [direct assay: PMID 21212183]
- Whrn (located in photoreceptor inner segment (part of retina)) [direct assay: PMID 17906286]
- Whrn (located in stereocilia ankle link (part of cochlear inner hair cell; part of cochlea)) [direct assay: PMID 24334608]
- Whrn (located in stereocilia ankle link (part of cochlear outer hair cell; part of cochlea)) [direct assay: PMID 24334608]
- Whrn (located in stereocilium bundle (part of cochlear inner hair cell)) [direct assay: PMID 20016102]
- Whrn (located in stereocilium tip (part of cochlear inner hair cell; part of cochlea)) [direct assay: PMID 24334608]
- Whrn (located in stereocilium tip (part of cochlear outer hair cell; part of cochlea)) [direct assay: PMID 31448880]
- Whrn (part of USH2 complex) [direct assay: PMID 25406310]
- Whrn (part of stereocilia ankle link complex) [direct assay: PMID 17567809]
- establishment of protein localization (occurs in cochlea) [mutant phenotype: PMID 24334608]
- stereocilium tip (part of cochlea) [direct assay: PMID 24334608]
- stereocilium tip (part of cochlea) [direct assay: PMID 31448880]